# ICD-11 International Classification of Diseases (part 17 of 21)
KEGG BRITE hierarchy br08411

22 Injury, poisoning or certain other consequences of external causes:
      NC92.70 Fracture, avulsion or collateral ligament rupture of lateral malleolus below syndesmosis with fracture, avulsion or collateral ligament rupture of medial malleolus
      NC92.71 Fracture, avulsion or collateral ligament rupture of lateral malleolus below syndesmosis with fracture, avulsion or collateral ligament rupture of medial malleolus and fracture of posterior margin of distal tibia
      NC92.72 Fracture of lateral malleolus at syndesmosis with fracture, avulsion or collateral ligament rupture of medial malleolus
      NC92.73 Fracture of lateral malleolus at syndesmosis with fracture, avulsion or collateral ligament rupture of medial malleolus and fracture of posterior margin of distal tibia
      NC92.74 Fracture, avulsion or collateral ligament rupture of medial malleolus with fracture of fibula above syndesmosis
      NC92.75 Fracture, avulsion or collateral ligament rupture of medial malleolus with fracture of fibula above syndesmosis and fracture of posterior margin of distal tibia
      NC92.76 Bimalleolar fracture of ankle, not otherwise specified
      NC92.77 Trimalleolar fracture of ankle, not otherwise specified
      NC92.7Y Other specified complex fractures of ankle
      NC92.7Z Complex fractures of ankle, unspecified
    NC92.8 Multiple fractures of lower leg
    NC92.Y Fracture of other specified part of lower leg, including ankle
    NC92.Z Fracture of lower leg, including ankle, unspecified
  NC93 Dislocation or strain or sprain of joints or ligaments of knee
    NC93.0 Acute internal damage of knee
    NC93.1 Dislocation of patella
      NC93.10 Lateral dislocation of patella
      NC93.1Y Other specified dislocation of patella
      NC93.1Z Dislocation of patella, unspecified
    NC93.2 Dislocation of knee
      NC93.20 Anterior dislocation of proximal end of tibia
      NC93.21 Posterior dislocation of proximal end of tibia
      NC93.22 Medial dislocation of proximal end of tibia
      NC93.23 Lateral dislocation of proximal end of tibia
      NC93.2Y Other specified dislocation of knee
      NC93.2Z Dislocation of knee, unspecified
    NC93.3 Tear of meniscus, current
      NC93.30 Tear of medial meniscus
      NC93.31 Tear of lateral meniscus
      NC93.3Y Other specified tear of meniscus, current
      NC93.3Z Tear of meniscus, current, unspecified
    NC93.4 Tear of articular cartilage of knee
    NC93.5 Strain or sprain involving fibular or tibial collateral ligament of knee
      NC93.50 Strain or sprain of medial collateral ligament of knee, excluding rupture
      NC93.51 Strain or sprain of lateral collateral ligament of knee, excluding rupture
      NC93.52 Rupture of medial collateral ligament of knee
      NC93.53 Rupture of lateral collateral ligament of knee
      NC93.5Y Other specified strain or sprain involving fibular or tibial collateral ligament of knee
      NC93.5Z Strain or sprain involving fibular or tibial collateral ligament of knee, unspecified
    NC93.6 Strain or sprain involving anterior or posterior cruciate ligament of knee
      NC93.60 Strain or sprain of anterior cruciate ligament of knee, excluding rupture
      NC93.61 Strain or sprain of posterior cruciate ligament of knee, excluding rupture
      NC93.62 Rupture of anterior cruciate ligament
      NC93.63 Rupture of posterior cruciate ligament
      NC93.6Y Other specified strain or sprain involving anterior or posterior cruciate ligament of knee
      NC93.6Z Strain or sprain involving anterior or posterior cruciate ligament of knee, unspecified
    NC93.7 Strain or sprain of other or unspecified parts of knee
    NC93.8 Injury to multiple structures of knee
    NC93.Y Other specified dislocation or strain or sprain of joints or ligaments of knee
    NC93.Z Dislocation or strain or sprain of joints or ligaments of knee, unspecified
  NC94 Injury of nerves at lower leg level
    NC94.0 Injury of tibial nerve at lower leg level
    NC94.1 Injury of peroneal nerve at lower leg level
    NC94.2 Injury of cutaneous sensory nerve at lower leg level
    NC94.3 Injury of multiple nerves at lower leg level
    NC94.Y Injury of other specified nerves at lower leg level
    NC94.Z Injury of unspecified nerve at lower leg level
  NC95 Injury of blood vessels at lower leg level
    NC95.0 Injury of popliteal artery
      NC95.00 Laceration of popliteal artery
      NC95.0Y Other specified injury of popliteal artery
      NC95.0Z Injury of popliteal artery, unspecified
    NC95.1 Injury of anterior tibial artery
      NC95.10 Laceration of anterior tibial artery
      NC95.1Y Other specified injury of anterior tibial artery
      NC95.1Z Injury of anterior tibial artery, unspecified
    NC95.2 Injury of posterior tibial artery
      NC95.20 Laceration of posterior tibial artery
      NC95.2Y Other specified injury of posterior tibial artery
      NC95.2Z Injury of posterior tibial artery, unspecified
    NC95.3 Injury of peroneal artery
      NC95.30 Laceration of peroneal artery
      NC95.3Y Other specified injury of peroneal artery
      NC95.3Z Injury of peroneal artery, unspecified
    NC95.4 Injury of greater saphenous vein at lower leg level
      NC95.40 Laceration of greater saphenous vein at lower leg level
      NC95.4Y Other specified injury of greater saphenous vein at lower leg level
      NC95.4Z Injury of greater saphenous vein at lower leg level, unspecified
    NC95.5 Injury of lesser saphenous vein at lower leg level
      NC95.50 Laceration of lesser saphenous vein at lower leg level
      NC95.5Y Other specified injury of lesser saphenous vein at lower leg level
      NC95.5Z Injury of lesser saphenous vein at lower leg level, unspecified
    NC95.6 Injury of popliteal vein
      NC95.60 Laceration of popliteal vein
      NC95.6Y Other specified injury of popliteal vein
      NC95.6Z Injury of popliteal vein, unspecified
    NC95.7 Injury of multiple blood vessels at lower leg level
    NC95.Y Injury of other specified blood vessels at lower leg level
    NC95.Z Injury of unspecified blood vessel at lower leg level
  NC96 Injury of muscle, fascia, tendon or bursa at lower leg level
    NC96.0 Injury of Achilles tendon
      NC96.00 Strain or sprain of Achilles tendon
      NC96.01 Laceration of Achilles tendon
      NC96.02 Rupture of Achilles tendon
      NC96.0Y Other specified injury of Achilles tendon
      NC96.0Z Injury of Achilles tendon, unspecified
    NC96.1 Injury of other muscle, fascia or tendon of posterior muscle group at lower leg level
      NC96.10 Strain or sprain of other muscle, fascia or tendon of posterior muscle group at lower leg level
      NC96.11 Laceration of other muscle, fascia or tendon of posterior muscle group at lower leg level
      NC96.1Y Other specified injury of other muscle, fascia or tendon of posterior muscle group at lower leg level
      NC96.1Z Injury of other muscle, fascia or tendon of posterior muscle group at lower leg level, unspecified
    NC96.2 Injury of muscle, fascia or tendon of anterior muscle group at lower leg level
      NC96.20 Strain or sprain of muscle, fascia or tendon of anterior muscle group at lower leg level
      NC96.21 Laceration of muscle, fascia or tendon of anterior muscle group at lower leg level
      NC96.2Y Other specified injury of muscle, fascia or tendon of anterior muscle group at lower leg level
      NC96.2Z Injury of muscle, fascia or tendon of anterior muscle group at lower leg level, unspecified
    NC96.3 Injury of muscle, fascia or tendon of peroneal muscle group at lower leg level
      NC96.30 Strain or sprain of muscle, fascia or tendon of peroneal muscle group at lower leg level
      NC96.31 Laceration of muscle, fascia or tendon of peroneal muscle group at lower leg level
      NC96.3Y Other specified injury of muscle, fascia or tendon of peroneal muscle group at lower leg level
      NC96.3Z Injury of muscle, fascia or tendon of peroneal muscle group at lower leg level, unspecified
    NC96.4 Injury of multiple muscles, fasciae or tendons at lower leg level
    NC96.5 Injury of bursa of knee
    NC96.Y Injury of other specified muscle, fascia, tendon or bursa at lower leg level
    NC96.Z Injury of unspecified muscle, fascia, tendon or bursa at lower leg level
  NC97 Crushing injury of lower leg
    NC97.0 Crushing injury of knee
    NC97.Y Crushing injury of other specified part of lower leg
    NC97.Z Crushing injury of lower leg, unspecified
  NC98 Traumatic amputation of lower leg
    NC98.0 Traumatic amputation of right lower leg at knee level
    NC98.1 Traumatic amputation of left lower leg at knee level
    NC98.2 Traumatic amputation at knee level, bilateral
    NC98.3 Traumatic amputation at level between right knee and ankle
    NC98.4 Traumatic amputation at level between left knee and ankle
    NC98.5 Traumatic amputation at level between knee and ankle, bilateral
    NC98.Y Other specified traumatic amputation of lower leg
    NC98.Z Traumatic amputation of lower leg, unspecified
  NC99 Multiple injuries of lower leg
  NC9Y Other specified injuries to the knee or lower leg
  NC9Z Injuries to the knee or lower leg, unspecified
Injuries to the ankle or foot
  ND10 Injury to toenail
  ND11 Superficial injury of ankle or foot
    ND11.0 Abrasion of ankle
    ND11.1 Contusion of ankle
    ND11.2 Nonthermal blister of ankle
    ND11.3 Nonvenomous insect bite of ankle
    ND11.4 Superficial foreign body in ankle
      ND11.40 Splinter in ankle
      ND11.4Y Other specified superficial foreign body in ankle
      ND11.4Z Superficial foreign body in ankle, unspecified
    ND11.5 Abrasion of toe
    ND11.6 Contusion of toe
    ND11.7 Abrasion of other or unspecified parts of foot
    ND11.8 Contusion of other or unspecified parts of foot
    ND11.9 Nonthermal blister of other or unspecified parts of foot
    ND11.A Nonvenomous insect bite of other or unspecified parts of foot
    ND11.B Superficial foreign body in other or unspecified parts of foot
      ND11.B0 Splinter in other or unspecified parts of foot
      ND11.BY Other specified superficial foreign body in other or unspecified parts of foot
      ND11.BZ Superficial foreign body in other or unspecified parts of foot, unspecified
    ND11.C Multiple superficial injuries of ankle or foot
    ND11.Y Other specified superficial injury of ankle or foot
    ND11.Z Superficial injury of ankle or foot, unspecified
  ND12 Open wound of ankle or foot
    ND12.0 Laceration without foreign body of ankle or foot
    ND12.1 Laceration with foreign body of ankle or foot
    ND12.2 Puncture wound with foreign body of ankle or foot
    ND12.3 Puncture wound without foreign body of ankle or foot
    ND12.4 Open bite of ankle or foot
    ND12.5 Multiple open wounds of ankle or foot
    ND12.6 Open wound of toe
      ND12.60 Laceration without foreign body of toe
      ND12.61 Laceration with foreign body of toe
      ND12.62 Puncture wound without foreign body of toe
      ND12.63 Puncture wound with foreign body of toe
      ND12.64 Open bite of toe
      ND12.6Y Other specified open wound of toe
      ND12.6Z Open wound of toe, unspecified
    ND12.Y Other specified open wound of ankle or foot
    ND12.Z Open wound of ankle or foot, unspecified
  ND13 Fracture of foot, except ankle
    ND13.0 Fracture of calcaneus
    ND13.1 Fracture of talus
    ND13.2 Fracture of unspecified tarsal bone
    ND13.3 Fracture of metatarsal bone
    ND13.4 Fracture of great toe
    ND13.5 Fracture of other toe
    ND13.6 Multiple fractures of foot
    ND13.7 Fracture of cuboid bone
    ND13.8 Fracture of lateral cuneiform
    ND13.9 Fracture of intermediate cuneiform
    ND13.A Fracture of medial cuneiform
    ND13.B Fracture of navicular of foot
    ND13.Y Fracture of other specified part of foot, except ankle
    ND13.Z Fracture of foot, except ankle, unspecified
  ND14 Dislocation or strain or sprain of joints or ligaments at ankle or foot level
    ND14.0 Dislocation of ankle joint
    ND14.1 Dislocation of great toe
      ND14.10 Dislocation of metatarsophalangeal joint of great toe
      ND14.11 Dislocation of interphalangeal joint of great toe
      ND14.1Z Dislocation of great toe, unspecified
    ND14.2 Dislocation of other toe
      ND14.20 Dislocation of metatarsophalangeal joint of lesser toe
      ND14.21 Dislocation of interphalangeal joints of lesser toe
      ND14.2Y Dislocation of other specified toe
      ND14.2Z Dislocation of other toe, unspecified
    ND14.3 Dislocation of tarsal joint
    ND14.4 Dislocation of tarsometatarsal joint
    ND14.5 Rupture of ligaments at ankle or foot level
    ND14.6 Dislocation of other or unspecified parts of foot
    ND14.7 Strain or sprain of ankle
      ND14.70 Strain or sprain of calcaneofibular ligament
      ND14.71 Strain or sprain of deltoid ligament
      ND14.72 Strain or sprain of tibiofibular ligament
      ND14.73 Strain or sprain of other ligament of ankle
      ND14.7Z Strain or sprain of ankle, unspecified
    ND14.8 Strain or sprain of other toe
      ND14.80 Strain or sprain of metatarsophalangeal joint of lesser toe
      ND14.81 Strain or sprain of interphalangeal joints of lesser toe
      ND14.8Y Strain or sprain of other specified toe
      ND14.8Z Strain or sprain of other toe, unspecified
    ND14.9 Strain or sprain of great toe
      ND14.90 Strain or sprain of metatarsophalangeal joint of great toe
      ND14.91 Strain or sprain of interphalangeal joint of great toe
      ND14.9Z Strain or sprain of great toe, unspecified
    ND14.A Strain or sprain of other or unspecified parts of foot
    ND14.Y Other specified dislocation or strain or sprain of joints or ligaments at ankle or foot level
    ND14.Z Dislocation or strain or sprain of joints or ligaments at ankle or foot level, unspecified
  ND15 Injury of nerves at ankle or foot level
    ND15.0 Injury of lateral plantar nerve
    ND15.1 Injury of medial plantar nerve
    ND15.2 Injury of deep peroneal nerve at ankle or foot level
    ND15.3 Injury of cutaneous sensory nerve at ankle or foot level
    ND15.4 Injury of multiple nerves at ankle or foot level
    ND15.Y Injury of other specified nerves at ankle or foot level
    ND15.Z Injury of unspecified nerve at ankle or foot level
  ND16 Injury of blood vessels at ankle or foot level
    ND16.0 Injury of dorsal artery of foot
      ND16.00 Laceration of dorsal artery of foot
      ND16.0Y Other specified injury of dorsal artery of foot
      ND16.0Z Injury of dorsal artery of foot, unspecified
    ND16.1 Injury of plantar artery of foot
      ND16.10 Laceration of plantar artery of foot
      ND16.1Y Other specified injury of plantar artery of foot
      ND16.1Z Injury of plantar artery of foot, unspecified
    ND16.2 Injury of dorsal vein of foot
      ND16.20 Laceration of dorsal vein of foot
      ND16.2Y Other specified injury of dorsal vein of foot
      ND16.2Z Injury of dorsal vein of foot, unspecified
    ND16.3 Injury of multiple blood vessels at ankle or foot level
    ND16.Y Injury of other specified blood vessels at ankle or foot level
    ND16.Z Injury of unspecified blood vessel at ankle or foot level
  ND17 Injury of muscle, fascia or tendon at ankle or foot level
    ND17.0 Injury of muscle, fascia or tendon of long flexor muscle of toe at ankle or foot level
      ND17.00 Strain or sprain of muscle, fascia or tendon of long flexor muscle of toe at ankle or foot level
      ND17.01 Laceration of muscle, fascia or tendon of long flexor muscle of toe at ankle or foot level
      ND17.0Y Other specified injury of muscle, fascia or tendon of long flexor muscle of toe at ankle or foot level
      ND17.0Z Injury of muscle, fascia or tendon of long flexor muscle of toe at ankle or foot level, unspecified
    ND17.1 Injury of muscle, fascia or tendon of long extensor muscle of toe at ankle or foot level
      ND17.10 Strain or sprain of muscle, fascia or tendon of long extensor muscle of toe at ankle or foot level
      ND17.11 Laceration of muscle, fascia or tendon of long extensor muscle of toe at ankle or foot level
      ND17.1Y Other specified injury of muscle, fascia or tendon of long extensor muscle of toe at ankle or foot level
      ND17.1Z Injury of muscle, fascia or tendon of long extensor muscle of toe at ankle or foot level, unspecified
    ND17.2 Injury of intrinsic muscle, fascia or tendon at ankle or foot level
      ND17.20 Strain or sprain of intrinsic muscle, fascia or tendon at ankle or foot level
      ND17.21 Laceration of intrinsic muscle, fascia or tendon at ankle or foot level
      ND17.2Y Other specified injury of intrinsic muscle, fascia or tendon at ankle or foot level
      ND17.2Z Injury of intrinsic muscle, fascia or tendon at ankle or foot level, unspecified
    ND17.3 Injury of multiple muscles or tendons at ankle or foot level
    ND17.Y Injury of other specified muscle, fascia or tendon at ankle or foot level
    ND17.Z Injury of unspecified muscle, fascia or tendon at ankle or foot level
  ND18 Crushing injury of ankle or foot
    ND18.0 Crushing injury of ankle
    ND18.1 Crushing injury of toe
    ND18.2 Crushing injury of other parts of foot
    ND18.Z Crushing injury of foot, unspecified
  ND19 Traumatic amputation of ankle or foot
    ND19.0 Traumatic amputation of right foot at ankle level
    ND19.1 Traumatic amputation of left foot at ankle level
    ND19.2 Traumatic amputation of foot at ankle level, bilateral
    ND19.3 Traumatic amputation of right foot at metatarsal level
    ND19.4 Traumatic amputation of left foot at metatarsal level
    ND19.5 Traumatic amputation of foot at metatarsal level, bilateral
    ND19.6 Traumatic amputation of one toe
    ND19.7 Traumatic amputation of two or more toes
    ND19.8 Traumatic amputation of other parts of foot
    ND19.Z Traumatic amputation of ankle or foot, unspecified
  ND1A Multiple injuries of ankle or foot
  ND1Y Other specified injuries to the ankle or foot
  ND1Z Injuries to the ankle or foot, unspecified
Injuries involving multiple body regions
  ND30 Superficial injuries involving multiple body regions
  ND31 Open wounds involving multiple body regions
  ND32 Fractures involving multiple body regions
  ND33 Dislocations, strains or sprains involving multiple body regions
  ND34 Crushing injuries involving multiple body regions
  ND35 Traumatic amputations involving multiple body regions
  ND36 Other injuries involving multiple body regions, not elsewhere classified
  ND37 Unspecified multiple injuries
Injuries to unspecified part of trunk, limb or body region
  ND50 Fracture of spine, level unspecified
  ND51 Other injuries of spine or trunk, level unspecified
    ND51.0 Dislocation or strain or sprain of unspecified joint or ligament of trunk
    ND51.1 Injury of unspecified nerve, spinal nerve root or plexus of trunk
    ND51.2 Injury of spinal cord, level unspecified
    ND51.3 Injury of unspecified muscle, fascia or tendon of trunk
    ND51.4 Crushing injury of spine or trunk, level unspecified
    ND51.Y Other specified injuries of spine or trunk, level unspecified
    ND51.Z Unspecified injuries of spine or trunk, level unspecified
  ND52 Fracture of arm, level unspecified
  ND53 Other injuries of arm, level unspecified
    ND53.0 Crushing injury of arm, level unspecified
    ND53.Y Other specified injuries of arm, level unspecified
    ND53.Z Unspecified injuries of arm, level unspecified
  ND54 Fracture of leg, level unspecified
  ND55 Other injuries of leg, level unspecified
  ND56 Injury of unspecified body region
    ND56.0 Superficial injury of unspecified body region
    ND56.1 Open wound of unspecified body region
    ND56.2 Fracture of unspecified body region
    ND56.3 Dislocation or strain or sprain of unspecified body region
    ND56.4 Injury of nerve of unspecified body region
    ND56.5 Injury of blood vessel of unspecified body region
    ND56.6 Injury of muscles or tendons of unspecified body region
    ND56.7 Crushing injury of unspecified body region
    ND56.8 Traumatic amputation of unspecified body region
    ND56.9 Injury complicating pregnancy
    ND56.Y Other specified injury of unspecified body region
    ND56.Z Unspecified injury to unspecified part of body region
  ND57 Secondary effect of trauma
Effects of foreign body entering through natural orifice
  ND70 Foreign body on external eye
    ND70.0 Foreign body in cornea
    ND70.1 Foreign body in conjunctival sac
    ND70.2 Foreign body in multiple parts of external eye
    ND70.Y Foreign body in other specified part of external eye
    ND70.Z Foreign body on external eye, unspecified
  ND71 Foreign body in ear
  ND72 Foreign body in respiratory tract
    ND72.0 Foreign body in nasal sinus
    ND72.1 Foreign body in nostril
    ND72.2 Foreign body in pharynx
      ND72.20 Asphyxia on mucus in nasopharynx
      ND72.2Y Other specified foreign body in pharynx
      ND72.2Z Foreign body in pharynx, unspecified
    ND72.3 Foreign body in larynx
    ND72.4 Foreign body in trachea
    ND72.5 Foreign body in bronchus
    ND72.6 Foreign body in multiple parts of respiratory tract
    ND72.Y Foreign body in other parts of respiratory tract
    ND72.Z Foreign body in unspecified part of respiratory tract
  ND73 Foreign body in alimentary tract
    ND73.0 Foreign body in mouth
    ND73.1 Foreign body in oesophagus
    ND73.2 Foreign body in stomach
      ND73.20 Trichobezoar
      ND73.2Y Other specified foreign body in stomach
      ND73.2Z Foreign body in stomach, unspecified
    ND73.3 Foreign body in small intestine
    ND73.4 Foreign body in colon
    ND73.5 Foreign body in anus or rectum
    ND73.Y Foreign body in other specified part of alimentary tract
    ND73.Z Foreign body in alimentary tract, unspecified
  ND74 Foreign body in genitourinary tract
    ND74.0 Foreign body in urethra
    ND74.1 Foreign body in bladder
    ND74.2 Foreign body in vulva or vagina
    ND74.3 Foreign body in uterus, any part
    ND74.Y Foreign body in other specified part of genitourinary tract
    ND74.Z Foreign body in genitourinary tract, unspecified
  ND7Z Effects of foreign body entering through natural orifice, unspecified
Burns
  Burns of external body surface, specified by site
    ND90 Burn of head or neck except face
      ND90.0 Burn of head or neck except face, epidermal burn
      ND90.1 Burn of head or neck except face, superficial partial thickness burn
      ND90.2 Burn of head or neck except face, deep partial thickness burn
      ND90.3 Burn of head or neck except face, full thickness burn
      ND90.4 Burn of head or neck except face, deep full thickness or complex burn
      ND90.Z Burn of head or neck except face, depth of burn unspecified
    ND91 Burn of face except eye or ocular adnexa
      ND91.0 Burn of face except eye or ocular adnexa, epidermal burn
      ND91.1 Burn of face except eye or ocular adnexa, superficial partial thickness burn
      ND91.2 Burn of face except eye or ocular adnexa, deep partial thickness burn
      ND91.3 Burn of face except eye or ocular adnexa, full thickness burn
      ND91.4 Burn of face except eye or ocular adnexa, deep full thickness or complex burn
      ND91.Z Burn of face except eye, depth of burn unspecified
    ND92 Burn of trunk except perineum or genitalia
      ND92.0 Burn of trunk except perineum or genitalia, epidermal burn
        ND92.00 Burn of breast, epidermal burn
        ND92.01 Burn of chest wall, epidermal burn
        ND92.02 Burn of abdominal wall, epidermal burn
        ND92.03 Burn of back, any part, epidermal burn
        ND92.0Y Other specified burn of trunk except perineum or genitalia, epidermal burn
        ND92.0Z Burn of trunk except perineum or genitalia, epidermal burn, unspecified
      ND92.1 Burn of trunk except perineum or genitalia, superficial partial thickness burn
      ND92.2 Burn of trunk except perineum or genitalia, deep partial thickness burn
      ND92.3 Burn of trunk except perineum or genitalia, full thickness burn
      ND92.4 Burn of trunk except perineum or genitalia, deep full thickness or complex burn
      ND92.Z Burn of trunk except perineum or genitalia, depth of burn unspecified
    ND93 Burn of perineum or genitalia
      ND93.0 Burn of perineum or genitalia, epidermal burn
      ND93.1 Burn of perineum or genitalia, superficial partial thickness burn
      ND93.2 Burn of perineum or genitalia, deep partial thickness burn
      ND93.3 Burn of perineum or genitalia, full thickness burn
      ND93.4 Burn of perineum or genitalia, deep full thickness or complex burn
      ND93.Z Burn of perineum or genitalia, depth of burn unspecified
    ND94 Burn of shoulder or arm, except wrist or hand
      ND94.0 Burn of shoulder or arm, except wrist or hand, epidermal burn
      ND94.1 Burn of shoulder or arm, except wrist or hand, superficial partial thickness burn
        ND94.10 Burn of forearm or elbow, superficial partial thickness burn
        ND94.1Y Other specified burn of shoulder or arm, except wrist or hand, superficial partial thickness burn
        ND94.1Z Burn of shoulder or arm, except wrist or hand, superficial partial thickness burn, unspecified
      ND94.2 Burn of shoulder or arm, except wrist or hand, deep partial thickness burn
        ND94.20 Burn of forearm or elbow, deep partial thickness burn
        ND94.2Y Other specified burn of shoulder or arm, except wrist or hand, deep partial thickness burn
        ND94.2Z Burn of shoulder or arm, except wrist or hand, deep partial thickness burn, unspecified
      ND94.3 Burn of shoulder or arm, except wrist or hand, full thickness burn
      ND94.4 Burn of shoulder or arm, except wrist or hand, deep full thickness or complex burn
      ND94.Z Burn of shoulder or arm except wrist or hand, depth of burn unspecified
    ND95 Burn of wrist or hand
      ND95.0 Burn of wrist or hand, epidermal burn
      ND95.1 Burn of wrist or hand, superficial partial thickness burn
      ND95.2 Burn of wrist or hand, deep partial thickness burn
      ND95.3 Burn of wrist or hand, full thickness burn
      ND95.4 Burn of wrist or hand, deep full thickness or complex burn
      ND95.Z Burn of wrist or hand, depth of burn unspecified
    ND96 Burn of hip or leg, except ankle or foot
      ND96.0 Burn of hip or leg, except ankle or foot, epidermal burn
      ND96.1 Burn of hip or leg, except ankle or foot, superficial partial thickness burn
      ND96.2 Burn of hip or leg, except ankle or foot, deep partial thickness burn
      ND96.3 Burn of hip or leg, except ankle or foot, full thickness burn
      ND96.4 Burn of hip or leg, except ankle or foot, deep full thickness or complex burn
      ND96.Z Burn of hip or leg except ankle or foot, depth of burn unspecified
    ND97 Burn of ankle or foot
      ND97.0 Burn of ankle or foot, epidermal burn
      ND97.1 Burn of ankle or foot, superficial partial thickness burn
      ND97.2 Burn of ankle or foot, deep partial thickness burn
      ND97.3 Burn of ankle or foot, full thickness burn
      ND97.4 Burn of ankle or foot, deep full thickness or complex burn
      ND97.Z Burn of ankle or foot, depth of burn unspecified
    ND99 Acute skin injury due to skin contact with corrosive substance
      ND99.1 Chemical burn due to skin contact with corrosive substance
    ND9Y Burns of external body surface, other specified site
    ND9Z Burns of external body surface, unspecified site
  Burns of eye or internal organs
    NE00 Burn of eye or ocular adnexa
    NE01 Burn of respiratory tract
    NE02 Burn of other internal organs
    NE0Z Burns of unspecified internal organ
  Burns of multiple or unspecified body regions
    NE10 Burns of multiple body regions
    NE11 Burn of unspecified body region
  NE2Z Burns, unspecified
Frostbite
  NE40 Superficial frostbite
  NE41 Frostbite with tissue necrosis
  NE42 Frostbite involving multiple body regions
  NE4Z Frostbite, unspecified
Harmful effects of substances
  NE60 Harmful effects of drugs, medicaments or biological substances, not elsewhere classified
  NE61 Harmful effects of or exposure to noxious substances, chiefly nonmedicinal as to source, not elsewhere classified
  NE6Z Harmful effects of unspecified substance
Injury or harm arising from surgical or medical care, not elsewhere classified
  NE80 Injury or harm arising following infusion, transfusion or therapeutic injection, not elsewhere classified
    NE80.0 Air embolism following infusion, transfusion or therapeutic injection
    NE80.1 ABO incompatibility reaction
    NE80.2 Rh incompatibility reaction
    NE80.3 Other serum reactions
    NE80.Y Other specified injury or harm arising following infusion, transfusion or therapeutic injection, not elsewhere classified
    NE80.Z Injury or harm arising following infusion, transfusion or therapeutic injection, not elsewhere classified, unspecified
  NE81 Injury or harm arising from a procedure, not elsewhere classified
    NE81.0 Haemorrhage or haematoma complicating a procedure, not elsewhere classified
      NE81.00 Haematoma of surgical wound of skin
      NE81.01 Haemorrhage and haematoma of eye or ocular adnexa complicating a procedure
      NE81.0Z Haemorrhage or haematoma of other or unspecified site complicating a procedure, not elsewhere classified
    NE81.1 Disruption of operation wound, not elsewhere classified
    NE81.2 Surgical site infection
      NE81.20 Superficial incisional site infection
      NE81.21 Deep incisional site infection
      NE81.22 Organ or organ space surgical site infection
      NE81.2Y Other specified surgical site infection
      NE81.2Z Surgical site infection, unspecified
    NE81.3 Postsurgical leak
    NE81.Y Other specified injury or harm arising from a procedure, not elsewhere classified
    NE81.Z Injury or harm arising from a procedure, not elsewhere classified, unspecified
  NE82 Dysfunction or complication of pacemaker, pacemaker lead or implantable cardioverter defibrillator, not elsewhere classified
    NE82.0 Pacemaker or implantable cardioverter defibrillator complication
      NE82.00 Pacemaker or implantable cardioverter defibrillator pocket erosion
      NE82.01 Pacemaker or implantable cardioverter defibrillator pocket muscle stimulation
      NE82.02 Pacemaker or implantable cardioverter defibrillator phrenic nerve stimulation
      NE82.03 Pacing-induced cardiomyopathy
      NE82.0Y Other specified pacemaker or implantable cardioverter defibrillator complication
      NE82.0Z Pacemaker or implantable cardioverter defibrillator complication, unspecified
    NE82.1 Pacemaker or implantable cardioverter defibrillator dysfunction
      NE82.10 Inappropriate implantable cardioverter defibrillator shock
      NE82.11 Pacemaker syndrome
      NE82.12 Pacemaker generator dysfunction
      NE82.1Y Other specified pacemaker or implantable cardioverter defibrillator dysfunction
      NE82.1Z Pacemaker or implantable cardioverter defibrillator dysfunction, unspecified
    NE82.2 Pacemaker or implantable cardioverter defibrillator lead complication
      NE82.20 Pacemaker or implantable cardioverter defibrillator lead fracture
      NE82.21 Pacemaker or implantable cardioverter defibrillator lead dislodgement
      NE82.22 Pacemaker or implantable cardioverter defibrillator lead insulation break
      NE82.2Y Other specified pacemaker or implantable cardioverter defibrillator lead complication
      NE82.2Z Pacemaker or implantable cardioverter defibrillator lead complication, unspecified
    NE82.3 Pacemaker or implantable cardioverter defibrillator lead dysfunction
    NE82.Y Other specified dysfunction or complication of pacemaker, pacemaker lead or implantable cardioverter defibrillator, not elsewhere classified
    NE82.Z Dysfunction or complication of pacemaker, pacemaker lead or implantable cardioverter defibrillator, not elsewhere classified, unspecified
  NE83 Injury or harm arising from other device, implant or graft, not elsewhere classified
    NE83.0 Destruction or cartilage wear of joint with hemiarthroplasty
    NE83.1 Infection arising from device, implant or graft, not elsewhere classified
    NE83.Y Other specified injury or harm arising from other device, implant or graft, not elsewhere classified
  NE84 Failure or rejection of transplanted organs or tissues
  NE85 Complications peculiar to reattachment or amputation
    NE85.0 Complications of reattached upper extremity
    NE85.1 Complications of reattached lower extremity
    NE85.2 Complications of other reattached body part
    NE85.3 Neuroma of amputation stump
    NE85.4 Infection of amputation stump
    NE85.5 Necrosis of amputation stump
    NE85.6 Other or unspecified complications of amputation stump
  NE86 Malignant hyperthermia due to anaesthesia
  NE87 Failed or difficult intubation
  NE88 Drug toxicity associated with harm in surgical or medical care, not elsewhere classified
  NE89 Awareness under general anaesthesia
  NE8Y Other specified injury or harm arising from surgical or medical care, not elsewhere classified
  NE8Z Injury or harm arising from surgical or medical care, not elsewhere classified, unspecified
Other or unspecified effects of external causes
  NF00 Effects of radiation, not elsewhere classified
  NF01 Effects of heat
    NF01.0 Heat stroke
    NF01.1 Heat syncope
    NF01.2 Heat exhaustion due to fluid depletion
    NF01.3 Heat fatigue, transient
    NF01.Y Other specified effects of heat
    NF01.Z Effects of heat, unspecified
  NF02 Hypothermia
  NF03 Other effects of reduced temperature
    NF03.0 Chilblains
    NF03.1 Immersion hand or foot
    NF03.Y Other specified effects of reduced temperature
    NF03.Z Unspecified effects of reduced temperature
  NF04 Effects of air pressure or water pressure
    NF04.0 Otitic barotrauma
    NF04.1 Sinus barotrauma
    NF04.2 Caisson disease
    NF04.3 Effects of high-pressure fluids
    NF04.Y Other specified effects of air pressure or water pressure
    NF04.Z Effects of air pressure or water pressure, unspecified
  NF05 Asphyxiation
  NF06 Effects of strenuous physical exercise
    NF06.0 Exertional heat stroke
    NF06.1 Post exercise postural hypotension
    NF06.2 Post exertional dehydration
    NF06.3 Exercise muscle cramp
    NF06.Y Other specified effects of strenuous physical exercise
    NF06.Z Effects of strenuous physical exercise, unspecified
  NF07 Effects of other deprivation
    NF07.0 Effects of hunger
    NF07.1 Effects of thirst
    NF07.2 Exhaustion due to exposure
    NF07.Y Other specified effects of deprivation
    NF07.Z Effects of other deprivation, unspecified
  NF08 Effects of certain specified external causes
    NF08.0 Effects of lightning
    NF08.1 Drowning or nonfatal submersion
    NF08.2 Effects of vibration
      NF08.20 Hand and arm vibration syndrome
      NF08.2Y Other specified effects of vibration
      NF08.2Z Effects of vibration, unspecified
    NF08.3 Motion sickness
    NF08.4 Effects of electric current
  NF09 Adverse effects, not elsewhere classified
  NF0A Certain early complications of trauma, not elsewhere classified
    NF0A.0 Air embolism, traumatic, not elsewhere classified
    NF0A.1 Fat embolism, traumatic, not elsewhere classified
    NF0A.2 Traumatic secondary or recurrent haemorrhage, not elsewhere classified
    NF0A.3 Post traumatic wound infection, not elsewhere classified
    NF0A.4 Traumatic shock, not elsewhere classified
    NF0A.5 Traumatic anuria, not elsewhere classified
    NF0A.6 Traumatic ischaemia of muscle, not elsewhere classified
    NF0A.7 Traumatic subcutaneous emphysema, not elsewhere classified
    NF0A.Y Other early complication of trauma, not elsewhere classified
    NF0A.Z Early complications of trauma, not elsewhere classified
  NF0Y Other specified effects of external causes
  NF0Z Unspecified effects of external causes
NF2Y Other specified injury, poisoning or certain other consequences of external causes
NF2Z Unspecified injury, poisoning or certain other consequences of external causes

23 External causes of morbidity or mortality:
Unintentional causes
  Unintentional transport injury event
    Unintentional land transport road traffic injury event
      PA00 Unintentional land transport traffic event injuring a pedestrian
      PA01 Unintentional land transport traffic event injuring the user of a pedestrian conveyance
      PA02 Unintentional land transport traffic event injuring a pedal cyclist
      PA03 Unintentional land transport traffic event injuring a motor cyclist
      PA04 Unintentional land transport traffic event injuring a car occupant
      PA05 Unintentional land transport traffic event injuring an occupant of a bus or coach
      PA06 Unintentional land transport traffic event injuring an occupant of a light goods vehicle
      PA07 Unintentional land transport traffic event injuring an occupant of a heavy goods vehicle
      PA08 Unintentional land transport traffic event injuring an occupant of a streetcar or tram
      PA09 Unintentional land transport traffic event injuring an occupant of a low powered passenger vehicle
      PA0A Unintentional land transport traffic event injuring a user of a special vehicle mainly used in agriculture
      PA0B Unintentional land transport traffic event injuring a user of a special vehicle mainly used on industrial premises
      PA0C Unintentional land transport traffic event injuring a user of a special construction vehicle
      PA0D Unintentional land transport traffic event injuring a user of an all-terrain vehicle
      PA0E Unintentional land transport traffic event injuring a rider of an animal
      PA0F Unintentional land transport traffic event injuring an occupant of an animal-drawn vehicle
      PA0Y Unintentional land transport traffic event injuring a user of other specified land transport
      PA0Z Unintentional land transport traffic event injuring a user of unspecified land transport
    Unintentional land transport off-road nontraffic injury event
      PA10 Unintentional land transport nontraffic event injuring a pedestrian
      PA11 Unintentional land transport nontraffic event injuring the user of a pedestrian conveyance
      PA12 Unintentional land transport nontraffic event injuring a pedal cyclist
      PA13 Unintentional land transport nontraffic event injuring a motor cyclist
      PA14 Unintentional land transport nontraffic event injuring a car occupant
      PA15 Unintentional land transport nontraffic event injuring an occupant of a bus or coach
      PA16 Unintentional land transport nontraffic event injuring an occupant of a light goods vehicle
      PA17 Unintentional land transport nontraffic event injuring an occupant of a heavy goods vehicle
      PA18 Unintentional land transport nontraffic event injuring an occupant of a streetcar or tram
      PA19 Unintentional land transport nontraffic event injuring an occupant of a low powered passenger vehicle
      PA1A Unintentional land transport nontraffic event injuring a user of a special vehicle mainly used in agriculture
      PA1B Unintentional land transport nontraffic event injuring a user of a special vehicle mainly used on industrial premises
      PA1C Unintentional land transport nontraffic event injuring a user of a special construction vehicle
      PA1D Unintentional land transport nontraffic event injuring a user of an all-terrain vehicle
      PA1E Unintentional land transport nontraffic event injuring a rider of an animal
      PA1F Unintentional land transport nontraffic event injuring an occupant of an animal-drawn vehicle
      PA1Y Unintentional land transport nontraffic event injuring a user of other specified land transport
      PA1Z Unintentional land transport nontraffic event injuring a user of unknown or unspecified land transport
    Unintentional land transport injury event unknown whether road traffic or off-road nontraffic
      PA20 Unintentional land transport event unknown whether traffic or nontraffic injuring a pedestrian
      PA21 Unintentional land transport event unknown whether traffic or nontraffic injuring the user of a pedestrian conveyance
      PA22 Unintentional land transport event unknown whether traffic or nontraffic injuring a pedal cyclist
      PA23 Unintentional land transport event unknown whether traffic or nontraffic injuring a motor cyclist
      PA24 Unintentional land transport event unknown whether traffic or nontraffic injuring a car occupant
      PA25 Unintentional land transport event unknown whether traffic or nontraffic injuring an occupant of a bus or coach
      PA26 Unintentional land transport event unknown whether traffic or nontraffic injuring an occupant of a light goods vehicle
      PA27 Unintentional land transport event unknown whether traffic or nontraffic injuring an occupant of a heavy goods vehicle
      PA28 Unintentional land transport event unknown whether traffic or nontraffic injuring an occupant of a streetcar or tram
      PA29 Unintentional land transport event unknown whether traffic or nontraffic injuring an occupant of a low powered passenger vehicle
      PA2A Unintentional land transport event unknown whether traffic or nontraffic injuring an occupant of a special vehicle mainly used in agriculture
      PA2B Unintentional land transport event unknown whether traffic or nontraffic injuring an occupant of a special vehicle mainly used on industrial premises
      PA2C Unintentional land transport event unknown whether traffic or nontraffic injuring an occupant of a special construction vehicle
      PA2D Unintentional land transport event unknown whether traffic or nontraffic injuring an occupant of an all-terrain vehicle
      PA2E Unintentional land transport event unknown whether traffic or nontraffic injuring a rider of an animal
      PA2F Unintentional land transport event unknown whether traffic or nontraffic injuring an occupant of an animal-drawn vehicle
      PA2Y Unintentional land transport injury event unknown whether traffic or nontraffic injuring a user of other specified transport
      PA2Z Unintentional land transport injury event unknown whether traffic or nontraffic injuring a user of unspecified transport
    Unintentional railway transport injury event
      PA30 Unintentional railway transport injury event with collision or derailment
      PA31 Unintentional railway transport injury event without collision or derailment
      PA3Z Unintentional railway transport injury event of unspecified type
    Unintentional water transport injury event
      PA40 Unintentional water transport injury event with water vessel not damaged, disabled or destroyed
        PA40.0 Unintentional water transport injury event with water vessel not damaged, disabled or destroyed, causing submersion or drowning
        PA40.1 Unintentional water transport injury event with water vessel not damaged, disabled or destroyed, causing other injury
        PA40.Z Unintentional water transport injury event with water vessel not damaged, disabled or destroyed, causing unspecified injury
      PA41 Unintentional water transport injury event with water vessel damaged, disabled or destroyed
        PA41.0 Unintentional water transport injury event with water vessel damaged, disabled or destroyed, causing submersion or drowning
        PA41.Z Unintentional water transport injury event with water vessel damaged, disabled or destroyed, causing unspecified injury
      PA4Z Unintentional water transport injury event with damage to water vessel unspecified
    PA50 Unintentional air or space transport injury event
      PA50.0 Unintentional air or space transport injury event with aircraft or spacecraft not damaged, disabled or destroyed
      PA50.1 Unintentional air or space transport injury event with aircraft or spacecraft damaged, disabled or destroyed
      PA50.Z Unintentional air or space transport injury event, unspecified
    PA5Y Other specified unintentional transport injury event
    PA5Z Unintentional transport injury event, unspecified
  Unintentional fall
    PA60 Unintentional fall on the same level or from less than 1 metre
    PA61 Unintentional fall from a height of 1 metre or more
    PA6Z Unintentional fall from unspecified height
  Unintentional contact with person, animal or plant
    PA70 Unintentionally struck, kicked, or bumped by person
    PA71 Unintentionally struck, kicked, or bumped by animal
    PA72 Unintentionally stepped on or crushed by person
    PA73 Unintentionally stepped on or crushed by animal
    PA74 Unintentionally bitten by person
    PA75 Unintentionally bitten by animal
    PA76 Unintentionally scratched or clawed by person
    PA77 Unintentionally scratched or clawed by animal
    PA78 Unintentionally stung or envenomated by animal
    PA79 Unintentionally injured by contact with plant
    PA7Y Other specified type of unintentional contact with person, animal or plant
    PA7Z Unintentional contact with person, animal or plant, type unspecified
  Unintentional exposure to object, not elsewhere classified
    PA80 Unintentionally struck by projectile from firearm
      PA80.0 Unintentionally struck by projectile from handgun
      PA80.1 Unintentionally struck by projectile from rifle, shotgun or larger firearm
      PA80.Y Unintentionally struck by projectile from other specified firearm
      PA80.Z Unintentionally struck by projectile from unspecified firearm
    PA81 Unintentionally struck by moving object
    PA82 Unintentional striking against stationary object
    PA83 Unintentionally cut or pierced by sharp object
      PA83.0 Unintentionally cut or pierced by knife, sword, or dagger
      PA83.1 Unintentionally cut or pierced by sharp glass
      PA83.2 Unintentionally cut or pierced by other or unspecified sharp object
    PA84 Unintentionally struck by blunt object
    PA85 Unintentionally caught, crushed, jammed or pinched between objects
    PA8Y Unintentional exposure to other specified object, not elsewhere classified
    PA8Z Unintentional exposure to object, unspecified
  Unintentional immersion, submersion or falling into water
    PA90 Unintentional drowning or submersion, while in body of water
    PA91 Unintentional drowning or submersion, following fall into body of water
    PA92 Unintentional injury other than drowning following fall into body of water
    PA9Z Unintentional immersion, submersion or falling into water, unspecified
  Unintentional threat to breathing
    PB00 Unintentional threat to breathing by suffocation from object covering mouth or nose
    PB01 Unintentional threat to breathing by hanging
    PB02 Unintentional threat to breathing by strangulation
    PB03 Unintentional threat to breathing by external compression of airways or chest
    PB04 Unintentional threat to breathing by inhalation or ingestion of gastric contents
    PB05 Unintentional threat to breathing by inhalation or ingestion of liquids
    PB06 Unintentional threat to breathing by inhalation or ingestion of food
    PB07 Unintentional threat to breathing by inhalation or ingestion of other objects or materials
    PB08 Unintentional threat to breathing from low oxygen environment
    PB0Y Unintentional threat to breathing by other specified means
    PB0Z Unintentional threat to breathing by unspecified means
  Unintentional exposure to thermal mechanism
    PB10 Unintentional exposure to uncontrolled fire
    PB11 Unintentional exposure to controlled fire
    PB12 Unintentional exposure to ignition or melting of material
    PB13 Unintentional contact with hot object or liquid
    PB14 Unintentional exposure to steam, hot vapour, air or gases
    PB15 Unintentional exposure to excessive heat
    PB16 Unintentional exposure to excessive cold
    PB1Y Unintentional exposure to other specified thermal mechanism
    PB1Z Unintentional exposure to unspecified thermal mechanism
  Unintentional exposure to or harmful effects of substances
    Unintentional exposure to or harmful effects of drugs, medicaments or biological substances
      PB20 Unintentional exposure to or harmful effects of opioids or related analgesics
      PB21 Unintentional exposure to or harmful effects of sedative hypnotic drugs or other CNS depressants
      PB22 Unintentional exposure to or harmful effects of psychostimulants
      PB23 Unintentional exposure to or harmful effects of cannabinoids or hallucinogens
      PB24 Unintentional exposure to or harmful effects of analgesics, antipyretics or nonsteroidal anti-inflammatory drugs
      PB25 Unintentional exposure to or harmful effects of antidepressants
      PB26 Unintentional exposure to or harmful effects of antipsychotics
      PB27 Unintentional exposure to or harmful effects of antiepileptics or antiparkinsonism drugs
      PB28 Unintentional exposure to or harmful effects of other or unspecified drug, medicament or biological substance
      PB29 Unintentional exposure to or harmful effects of multiple drugs, medicaments or biological substances
    Unintentional exposure to or harmful effects of substances chiefly nonmedicinal as to source
      PB30 Unintentional exposure to or harmful effects of alcohols
      PB31 Unintentional exposure to or harmful effects of organic solvents
      PB32 Unintentional exposure to or harmful effects of carbon monoxide
      PB33 Unintentional exposure to or harmful effects of pesticides
      PB34 Unintentional exposure to or harmful effects of corrosive substances
      PB35 Unintentional exposure to or harmful effects of halogen derivatives of aliphatic or aromatic hydrocarbons
      PB36 Unintentional exposure to or harmful effects of other or unspecified substances chiefly nonmedicinal as to source
  Unintentional exposure to other mechanism
    PB50 Unintentional exposure to foreign body in orifice
    PB51 Unintentional exposure to electric current
    PB52 Unintentional exposure to sunlight
    PB53 Unintentional exposure to radiation
    PB54 Unintentional exposure to high or low air pressure or changes in air pressure
    PB55 Unintentional exposure to explosion
      PB55.0 Unintentional exposure to chemical explosion
      PB55.1 Unintentional exposure to explosion or rupture of pressurised materials or object
      PB55.Y Other specified unintentional exposure to explosion
      PB55.Z Unintentional exposure to explosion, unspecified
